MNXR142932: ARSENOBETAINE exchange

Reaction: ARSENOBETAINE C5H11AsO2 (MNXM163758) [side 1] = ARSENOBETAINE C5H11AsO2 (MNXM163758) [side 2]
Mass and charge balanced. Transport between compartments.
Compounds:
- ARSENOBETAINE C5H11AsO2 (MNXM163758; biggM:arsenb)

The same reaction in each source database:
- BiGG EX_arsenb_e (ARSENOBETAINE exchange): ARSENOBETAINE C5H11AsO2 [model boundary] = ARSENOBETAINE C5H11AsO2 [extracellular]
